Relations of Homo sapiens STAT3 in NCI Pathway Interaction Database, through Pathway Commons
Pathway Commons derived these pairs by rule from the database's reactions. Any PMIDs belong to those reactions, and may not test the pair.

STAT3 has its phosphorylation controlled by MTOR [PMID 8782827, 9153303, 10201984, 12023369, 14657353, 15522880 and 1 more].